Pathway: pyridoxine 5'-phosphate biosynthesis
Organism: Nocardioides sp. (strain ATCC BAA-499 / JS614)

Class: Cofactor biosynthesis

Sub-pathway: pyridoxine 5'-phosphate from D-erythrose 4-phosphate
Step 3 of 5: Phosphoserine aminotransferase, gene serC (Noca_0730), UniProt A1SEM0, EC 2.6.1.52
  O-phospho-L-serine + 2-oxoglutarate = 3-phosphooxypyruvate + L-glutamate [RHEA:14329]
  4-(phosphooxy)-L-threonine + 2-oxoglutarate = (R)-3-hydroxy-2-oxo-4-phosphooxybutanoate + L-glutamate [RHEA:16573]
  Cofactors: pyridoxal 5'-phosphate
  Location: Cytoplasm
  Function: Catalyzes the reversible conversion of 3-phosphohydroxypyruvate to phosphoserine and of 3-hydroxy-2-oxo-4-phosphonooxybutanoate to phosphohydroxythreonine.
  Evidence for the pathway: by sequence model
